Reaction: 1-Palmitoyl-2-(5-hydroxyvaleroyl)-sn-glycero-3-phosphatidylcholine (MNXM1100138) + NAD(+) (MNXM8) = 1-hexadecanoyl-2-(5-oxopentanoyl)-sn-glycero-3-phosphocholine (MNXM32945) + NADPH (MNXM738702)
Not balanced or not checked.

The same reaction in each source database:
- SABIO-RK: NADPH + 1-Palmitoyl-2-(5-oxovaleroyl)-sn-glycero-3-phosphatidylcholine = NAD+ + 1-Palmitoyl-2-(5-hydroxyvaleroyl)-sn-glycero-3-phosphatidylcholine

Names: aldose reductase
EC numbers: 1.1.1.21 (aldose reductase)
Source identifiers: SABIO-RK 14934
MetaNetX MNXR172739
